Relations of Homo sapiens PCYT1A in Recon X, through Pathway Commons
The pairs below are inferred automatically from reactions and complexes. Any citations are for those, not for the pair itself.

PCYT1A catalyses a step that follows the step catalysed by CHKA [PMID 7918629, 9593753, 17007874, 19915674]; CHKB [PMID 7918629, 9593753, 17007874, 19915674]; CMPK1 [PMID 10462544, 11912132]; CTPS1 [PMID 7918629, 9593753, 10899599, 16179339, 16820675]; CTPS2 [PMID 7918629, 9593753, 10899599, 16179339, 16820675]; CYP27A1 [PMID 2403362]; NME1 [PMID 7918629, 9924799]; NME2 [PMID 7918629, 9924799]; NME3 [PMID 7918629]; NME6 [PMID 7918629]; QPRT [PMID 422125, 1577759, 4288894, 4803836, 9689047].
PCYT1A catalyses a step that precedes the step catalysed by CEPT1 [PMID 226153, 7918629, 8244986, 9593753, 10191259, 10893425 and 2 more]; CHPT1 [PMID 9593753, 10191259, 10893425, 12216837, 12221122]; SELENOI.
PCYT1A controls consumption of 2-trimethylaminoethylphosphonic acid; CTP(4-) [PMID 7918629, 9593753]; choline phosphate(1-) [PMID 7918629].
PCYT1A controls production of CDP-choline [PMID 9593753]; CMP-2-trimethylaminoethylphosphonate.